Left side:
- 2-hexadecanoylglycerol [2-palmitoylglycerol]: CHEBI:75455; formula C19H38O4, charge 0; SMILES CCCCCCCCCCCCCCCC(=O)OC(CO)CO
- 1,2-di-(9Z-octadecenoyl)-sn-glycero-3-phosphocholine [1,2-dioleoyl-sn-glycero-3-phosphocholine]: CHEBI:74669; formula C44H84NO8P, charge 0; SMILES CCCCCCCC/C=C\CCCCCCCC(=O)OC[C@H](COP(=O)([O-])OCC[N+](C)(C)C)OC(=O)CCCCCCC/C=C\CCCCCCCC
Right side:
- 1-(9Z)-octadecenoyl-2-hexadecanoylglycerol [1-oleoyl-2-palmitoylglycerol]: CHEBI:76065; formula C37H70O5, charge 0; SMILES CCCCCCCC/C=C\CCCCCCCC(=O)OCC(CO)OC(=O)CCCCCCCCCCCCCCC
- (9Z-octadecenoyl)-sn-glycero-3-phosphocholine [oleoyl-sn-glycero-3-phosphocholine]: CHEBI:76083; formula C26H52NO7P, charge 0; SMILES *OC[C@H](COP(=O)([O-])OCC[N+](C)(C)C)O*
Reaction SMILES (left to right): CCCCCCCCCCCCCCCC(=O)OC(CO)CO.CCCCCCCC/C=C\CCCCCCCC(=O)OC[C@H](COP(=O)([O-])OCC[N+](C)(C)C)OC(=O)CCCCCCC/C=C\CCCCCCCC>>CCCCCCCC/C=C\CCCCCCCC(=O)OCC(CO)OC(=O)CCCCCCCCCCCCCCC.*OC[C@]([H])(COP(=O)([O-])OCC[N+](C)(C)C)O*
Status: approved, chemically balanced.

Enzymes curated in Swiss-Prot (5 proteins, 5 organisms):
- Mus musculus (Mouse): Pla2g15, Lysosomal phospholipase A and acyltransferase (Q8VEB4; physiological direction left-to-right; experimental; PMID:17626977)
- Bos taurus (Bovine): PLA2G15, Lysosomal phospholipase A and acyltransferase (Q8WMP9; physiological direction left-to-right; by similarity)
- Canis lupus familiaris (Dog) (Canis familiaris): PLA2G15, Lysosomal phospholipase A and acyltransferase (Q6XPZ3; physiological direction left-to-right; by similarity)
- Homo sapiens (Human): PLA2G15, Lysosomal phospholipase A and acyltransferase (Q8NCC3; physiological direction left-to-right; by similarity)
- Rattus norvegicus (Rat): Pla2g15, Lysosomal phospholipase A and acyltransferase (Q675A5; physiological direction left-to-right; by similarity)

Literature: PMID:17626977

These participants make up RHEA:38735: 2-hexadecanoylglycerol + 1,2-di-(9Z-octadecenoyl)-sn-glycero-3-phosphocholine = 1-(9Z)-octadecenoyl-2-hexadecanoylglycerol + (9Z-octadecenoyl)-sn-glycero-3-phosphocholine
Specific form of: a 2-acylglycerol + a 1,2-diacyl-sn-glycero-3-phosphocholine = a monoacyl-sn-glycero-3-phosphocholine + a 1,2-diacylglycerol (RHEA:44824)
